ETV5 (Homo sapiens): relations recorded in PhosphoSitePlus

ETV5 has its phosphorylation controlled by PRKACA [PMID 11682477].